# PsrA - Caulobacterales

Organism: Caulobacterales
Source: RegPrecise 3
Regulator type: Transcription factor
Regulation mode: repressor
Genomes: Caulobacter crescentus CB15 (34 genes); Caulobacter sp. K31 (30 genes); Phenylobacterium zucineum HLK1 (7 genes); Caulobacter segnis ATCC 21756 (30 genes)
Most common sites: ATTCAAACAAACGTTTAGGG, AACCAAACACGCGTTTGAGG, ATTCAAACTAACGTTTAACG, TGTCAAACAACCGTTCAAAC, AACCAAACACACGTTTGAGG, GGGCGAACAGATGTTTGACT

Regulated gene orthologs, most conserved first:
- fadA (3-ketoacyl-CoA thiolase (EC 2.3.1.16) @ Acetyl-CoA acetyltransferase (EC 2.3.1.9)): 4 of 4 genomes (CC3462, Caul_4752, PHZ_c0760, Cseg_0226)
- fadB (Enoyl-CoA hydratase (EC 4.2.1.17) / 3-hydroxyacyl-CoA dehydrogenase (EC 1.1.1.35) / 3-hydroxybutyryl-CoA epimerase (EC 5.1.2.3)): 4 of 4 genomes (CC3189, Caul_0813, PHZ_c3217, Cseg_0771)
- acdH (Acyl-CoA dehydrogenase (EC 1.3.99.3)): 4 of 4 genomes (CC0690, Caul_4071, PHZ_c3174, Cseg_3689)
- fadD (Long-chain-fatty-acid--CoA ligase (EC 6.2.1.3)): 3 of 4 genomes (CC3188, Caul_0814, Cseg_0772)
- fadL (Long-chain fatty acid transport protein): 3 of 4 genomes (CC2094, Caul_3342, Cseg_1332)
- phhB (Pterin-4-alpha-carbinolamine dehydratase (EC 4.2.1.96)): 3 of 4 genomes (CC0245, Caul_4648, Cseg_0191)
- paaI (Phenylacetic acid degradation protein paaI): 3 of 4 genomes (CC3309, Caul_0887, Cseg_0614)
- echH (Enoyl-CoA hydratase [valine degradation] (EC 4.2.1.17)): 3 of 4 genomes (CC0947, Caul_1349, Cseg_3348)
- fabL (ENOYL-[ACYL-CARRIER-PROTEIN] REDUCTASE (fabL) (NADPH) (EC 1.3.1.9)): 3 of 4 genomes (CC1570, Caul_3064, Cseg_2633)
- psrA (Transcriptional regulator for fatty acid degradation PsrA, TetR family): 2 of 4 genomes (CC2080, PHZ_c0903)
- fadD2 (Long-chain-fatty-acid--CoA ligase (EC 6.2.1.3)): 2 of 4 genomes (CC1321, Caul_2153)
- paaI2 (Phenylacetic acid degradation protein paaI): 1 of 4 genomes (Caul_4897)

Biological process: Fatty acid degradation
Effector: Oleate
Regulator family: TetR
